Possible Homo sapiens genes, matched automatically to the figure's text: LIMK1, LIMK2, INO80

Caption: Nuclear entry of Cofilin-1 (CFL-1) via various stresses. (A) CFL-1 can bind G-actin and translocate to the nucleus to form actin rods by different exogenous and endogenous stresses. 1. 10% DMSO treatment; 2. Increase of G-actin concentration; 3. Neural degenerative diseases; 4. Heat shock stress; 5. ATP depletion. This action may avoid energy expenditure and promote chromatin remodeling via actin; (B) Enforced expression of CFL-1 can also occur in the nucleus. In this situation, phosphorylated CFL-1 is also detectable in nucleus, while the mechanism of nuclear entry of phospho-CFL-1 remains unclear. Because LIM kinase 1 (LIMK1) and LMK2 are responsible for CFL-1 phosphorylation in various cell types, the subcellular location of these kinases would determine the mechanisms of nuclear accumulation of phosphorylated CFL-1 and regulate actin dynamics in the cytosol and nucleus.
Paper: The Actin Depolymerizing Factor (ADF)/Cofilin Signaling Pathway and DNA Damage Responses in Cancer. Chun-Yuan Chang, et al. Int J Mol Sci. 2015 Feb;16(2):4095-4120. PMC4346946, F1
Pathway figure: Nuclear entry of Cofilin-1 (CFL-1) via various stresses
